Relations of Homo sapiens CTBP2 in PhosphoSitePlus, through Pathway Commons

CTBP2 has its phosphorylation controlled by HIPK2 [PMID 21983960, 24275569, 25659434, 27251275, 27281782]; PAK6 [PMID 18184656, 27251275]; PRKACA [PMID 18184656, 27251275].